PIGT (Homo sapiens): relations recorded in Comparative Toxicogenomics Database

PIGT is affected by 4,4'-sulfonyldiphenol [PMID 34186270]; acrylamide [PMID 28959563, 32763439]; aflatoxin B1 [PMID 27153756]; bisphenol A [PMID 31601247]; dicrotophos [PMID 28302478]; fulvestrant [PMID 31601247]; hydrogen peroxide [PMID 20044591]; ivermectin [PMID 32959892]; methylmercury chloride [PMID 28001369]; paracetamol [PMID 22230336]; perfluorooctanoic acid [PMID 26879310]; sunitinib [PMID 31533062]; temozolomide [PMID 31758290].